Proximal tubule (PT) phosphate reabsorption
Effects of phospho- and calciotropic hormones on electrolyte transport in the proximal tubule. Justin J. Lee, et al. F1000Res. 2017;6:1797. PMC5627579, Figure 3

( A) Phosphate reabsorption in the PT is mediated by the transcellular pathway. Apical entry occurs through the sodium-phosphate exchanger family (NaPi) subtypes IIa and IIc and sodium-dependent phosphate transporter 2 (PiT-2). The stoichiometric ratio and preference of phosphate species are depicted. The basolateral extrusion of phosphate may occur through the xenotropic and polytropic retroviral receptor (XPR1). ( B) Parathyroid hormone (PTH) and fibroblast growth factor 23 (FGF23) both attenuate phosphate reabsorption in the PT by inhibiting NaPi-II cotransporters. PTH in the tubular fluid and blood activates protein kinase A and C (PKA and PKC). These kinases phosphorylate the PDZ domain–containing scaffold protein sodium hydrogen exchanger regulatory factor 1 (NHERF1), leading to internalization and degradation of NaPi-IIa. FGF23 in the blood binds to its receptor complex (which includes the cofactor, klotho). This leads to the activation of the mitogen-activated protein kinase (MAPK) pathway, resulting in phosphorylation of NHERF1. This signal cascade also decreases NaPi-IIa abundance. How PTH and FGF affect NaPi-IIc is currently unknown.

Text mining of the figure suggests these Homo sapiens genes: XPR1, FGF23, PTH
